An enzyme

Reaction
* ATP + UDP-2-acetamido-4-amino-2,4,6-trideoxy-alpha-D-galactose + 2-oxoglutarate = ADP + phosphate + UDP-yelosamine

Reactions in KEGG
* ATP + UDP-2-acetamido-4-amino-2,4,6-trideoxy-D-galactose + 2-Oxoglutarate <=> ADP + Orthophosphate + UDP-yelosamine (R13401)

Substrates
* ATP; UDP-2-acetamido-4-amino-2,4,6-trideoxy-alpha-D-galactose; 2-oxoglutarate

Products
* ADP; phosphate; UDP-yelosamine

Pathways
* O-Antigen nucleotide sugar biosynthesis (map00541)
* Metabolic pathways (map01100)

The enzyme described above: UDP-2-acetamido-4-amino-2,4,6-trideoxy-alpha-D-galactose---2-oxoglutarate ligase
EC 6.3.2.65
Class: Ligases > Forming carbon-nitrogen bonds > Acid-D-amino-acid ligases (peptide synthases)
Systematic name: UDP-2-acetamido-4-amino-2,4,6-trideoxy-alpha-D-galactose:2-oxoglutarate ligase (ADP-forming)
Also called: Pyl

Comment
* The enzyme, discovered in the bacterium Bacillus cereus ATCC 14579, produces the unusual nucleotide sugar UDP-yelosamine, which is incorporated into the capsular polysaccharide of this organism.

Orthologs
* UDP-2-acetamido-4-amino-2,4,6-trideoxy-alpha-D-galactose:2-oxoglutarate ligase (pyl, K27969)

History
* EC 6.3.2.65 created 2024, modified 2025

References
* Hwang S et al. The biosynthesis of UDP-d-FucNAc-4N-(2)-oxoglutarate (UDP-Yelosamine) in Bacillus cereus ATCC 14579: Pat and Pyl, an aminotransferase and an ATP-dependent Grasp protein that ligates 2-oxoglutarate to UDP-4-amino-sugars. J Biol Chem 289:35620-32 (2014) PMID:25368324
